Acetyl-CoA carboxylase 2 (gene ACACB, UniProt O00763, HMDBP00018, locus 12q24.11); also called ACC-beta, Biotin carboxylase

Organism: Homo sapiens
EC: 6.4.1.2
Location: Endomembrane system
General function: Involved in acetyl-CoA carboxylase activity
Specific function: ACC-beta may be involved in the provision of malonyl-CoA or in the regulation of fatty acid oxidation, rather than fatty acid biosynthesis. Carries out three functions: biotin carboxyl carrier protein, biotin carboxylase and carboxyltransferase.
Domains: ACC_central (PF08326), Biotin_carb_C (PF02785), Biotin_lipoyl (PF00364), Carboxyl_trans (PF01039), CPSase_L_chain (PF00289), CPSase_L_D2 (PF02786)

Reactions:
reaction R00742 (experimental data)
Adenosine triphosphate + biotin-[carboxyl-carrier-protein] + CO(2) = ADP+Phosphate + carboxy-biotin-[carboxyl-carrier-protein] (experimental data)
Adenosine triphosphate + Holo-[carboxylase] + Hydrogen carbonate = ADP+Phosphate + Carboxybiotin-carboxyl-carrier protein (experimental data; R04385)
Acetyl-CoA+Carboxybiotin-carboxyl-carrier protein = Malonyl-CoA+Holo-[carboxylase] (experimental data; R04386)

Pathways:
Adipocytokine signaling pathway (map04920); fatty acid biosynthesis (map00061); Insulin signaling pathway (map04910); malonyl-CoA biosynthesis; Propanoate metabolism (map00640); Pyruvate metabolism (map00620)

Associated metabolites:
Manganese; Biotin (PMID 17477831); Adenosine triphosphate; Malonyl-CoA; Acetyl-CoA; ADP; Phosphate; Hydrogen carbonate

Gene Ontology:
Biological process: small molecule metabolic process; acetyl-CoA metabolic process; energy reserve metabolic process; fatty acid biosynthetic process; malonyl-CoA biosynthetic process; positive regulation of cellular metabolic process; protein homotetramerization; carnitine shuttle; cellular lipid metabolic process; regulation of fatty acid oxidation
Cellular component: cytosol; mitochondrion; endomembrane system; membrane
Function: binding; catalytic activity; nucleoside binding; purine nucleoside binding; adenyl nucleotide binding; adenyl ribonucleotide binding; atp binding; ligase activity; vitamin binding; biotin binding; ligase activity, forming carbon-carbon bonds; coa carboxylase activity; acetyl-coa carboxylase activity
Molecular function: metal ion binding; ATP binding; acetyl-CoA carboxylase activity; biotin carboxylase activity
Process: metabolic process; cellular metabolic process; organic acid metabolic process; oxoacid metabolic process; carboxylic acid metabolic process; monocarboxylic acid metabolic process; fatty acid metabolic process; fatty acid biosynthetic process

References:
PMID 9099716, PMID 16854592, PMID 16541075, PMID 8670171, PMID 17876819, PMID 18772397